MNXR169116: reaction in the MetaNetX namespace

Reaction: N-(acetyl)-sphing-4-enine + ATP = H(+) + ADP + N-(acetyl)-sphing-4-enine-1-phosphate
Mass and charge balanced.
Compounds:
- N-(acetyl)-sphing-4-enine (MNXM1107513; chebi:46979), C20H39NO3, charge 0, SMILES CCCCCCCCCCCCC/C=C/[C@@H](O)[C@H](CO)NC(C)=O
- ATP (MNXM3; chebi:30616), C10H12N5O13P3, charge -4, SMILES NC1=NC=NC2=C1N=CN2[C@@H]1O[C@H](COP(=O)([O-])OP(=O)([O-])OP(=O)([O-])[O-])[C@@H](O)[C@H]1O
- H(+) (MNXM1; mnx:PROTON), H, charge 1, SMILES [H+]
- ADP (MNXM40333; chebi:456216), C10H12N5O10P2, charge -3, SMILES NC1=NC=NC2=C1N=CN2[C@@H]1O[C@H](COP(=O)([O-])OP(=O)([O-])[O-])[C@@H](O)[C@H]1O
- N-(acetyl)-sphing-4-enine-1-phosphate (MNXM739044; chebi:85375), C20H38NO6P, charge -2, SMILES CCCCCCCCCCCCC/C=C/[C@@H](O)[C@H](COP(=O)([O-])[O-])NC(C)=O

The same reaction in each source database:
- Rhea 47904: N-(acetyl)-sphing-4-enine + ATP = N-(acetyl)-sphing-4-enine-1-phosphate + ADP + H(+)
